Candidate Homo sapiens genes, from OCR of the figure and alias matching: DHFR

Caption: Distinct step in folate metabolism: tetrahydrofolate synthesis pathway [].
Paper: Trimethoprim: An Old Antibacterial Drug as a Template to Search for New Targets. Synthesis, Biological Activity and Molecular Modeling Study of Novel Trimethoprim Analogs. Agnieszka Wróbel, et al. Molecules. 2020 Jan;25(1):116. PMC6983048, Scheme 1
Pathway figure: Distinct step in folate metabolism: tetrahydrofolate synthesis pathway
